Organism: Homo sapiens
Source: CollecTRI2
Regulator class: DNA-binding transcription factor
Content: signed links from curated resources and from text mining of abstracts (ExTRI2); counts in brackets are statements of an increase or a decrease

Activated targets (67):
- FBXO32 (F-box protein 32): ExTRI2; PMID 32646070, 31518555
- FOSB (FosB proto-oncogene, AP-1 transcription factor subunit): ExTRI2; PMID 37520700
- CCND1 (cyclin D1): ExTRI2; PMID 25129440
- IGHMBP2 (immunoglobulin mu DNA binding protein 2): ExTRI2; PMID 38079211
- NPPB (natriuretic peptide B): ExTRI2 (2 up, 0 down); PMID 26704971, 30321539, 17011572
- NOS2 (nitric oxide synthase 2): ExTRI2; PMID 33000885
- ACP5 (acid phosphatase 5, tartrate resistant): ExTRI2; PMID 36156247
- SMARCD3 (SWI/SNF related BAF chromatin remodeling complex subunit D3): ExTRI2; PMID 28475869
- EGR1 (early growth response 1): ExTRI2 (6 up, 0 down); PMID 33606583, 32714604, 37520700
- HIF1A (hypoxia inducible factor 1 subunit alpha): ExTRI2 (7 up, 0 down); PMID 28653891, 34021541, 19071119, 26061431
- CCR5 (C-C motif chemokine receptor 5): ExTRI2; PMID 26032075
- NOX1 (NADPH oxidase 1): ExTRI2; PMID 25171190
- HK2 (hexokinase 2): ExTRI2; PMID 32519437
- GRIN1 (glutamate ionotropic receptor NMDA type subunit 1): ExTRI2; PMID 29447134
- MAPK1 (mitogen-activated protein kinase 1): ExTRI2; PMID 29447134
- FN1 (fibronectin 1): ExTRI2; PMID 38079211
- PPARA (peroxisome proliferator activated receptor alpha): ExTRI2; PMID 29229738
- PFKFB3 (6-phosphofructo-2-kinase/fructose-2,6-biphosphatase 3): ExTRI2; PMID 34021541
- SLC8A1 (solute carrier family 8 member A1): ExTRI2 (2 up, 0 down); PMID 19638401, 26704971
- MPO (myeloperoxidase): ExTRI2; PMID 35022732
- IFNB1 (interferon beta 1): ExTRI2; PMID 25452308
- MDM2 (MDM2 proto-oncogene): ExTRI2; PMID 33411316
- LGI1 (leucine rich glioma inactivated 1): ExTRI2; PMID 34401409
- NOTCH1 (notch receptor 1): ExTRI2 (6 up, 0 down); PMID 25050565, 30066893
- MET (MET proto-oncogene, receptor tyrosine kinase): ExTRI2 (3 up, 0 down); PMID 26847592
- SCN9A (sodium voltage-gated channel alpha subunit 9): ExTRI2; PMID 37002470
- NPPA (natriuretic peptide A): ExTRI2; PMID 17011572
- NR4A1 (nuclear receptor subfamily 4 group A member 1): ExTRI2 (3 up, 0 down); PMID 18332134, 37520700
- TWIST1 (twist family bHLH transcription factor 1): ExTRI2 (5 up, 0 down); PMID 24092570, 30066893
- CX3CR1 (C-X3-C motif chemokine receptor 1): ExTRI2; PMID 26032075
- SIX1 (SIX homeobox 1): ExTRI2 (6 up, 0 down); PMID 24706304, 30066893
- PNLIP (pancreatic lipase): ExTRI2; PMID 35022732
- CAT (catalase): ExTRI2; PMID 36124413
- CALCR (calcitonin receptor): ExTRI2; PMID 36156247
- AURKA (aurora kinase A): ExTRI2; PMID 23812427
- SOX10 (SRY-box transcription factor 10): ExTRI2; PMID 29447134
- GAD2 (glutamate decarboxylase 2): ExTRI2; PMID 33421591
- CXCL11 (C-X-C motif chemokine ligand 11): ExTRI2; PMID 25452308
- JUNB (JunB proto-oncogene, AP-1 transcription factor subunit): ExTRI2; PMID 37520700
- MYOD1 (myogenic differentiation 1): ExTRI2; PMID 30511745
- USP28 (ubiquitin specific peptidase 28): ExTRI2; PMID 27212032
- CEBPA (CCAAT enhancer binding protein alpha): ExTRI2; PMID 12437922
- IL10 (interleukin 10): ExTRI2; PMID 32311345
- KDM1A (lysine demethylase 1A): ExTRI2; PMID 27212032
- DLL4 (delta like canonical Notch ligand 4): ExTRI2 (6 up, 0 down); PMID 26131280, 30066893
- NOS3 (nitric oxide synthase 3): ExTRI2 (8 up, 1 down); PMID 20042720, 33232606, 34363795
- VEGFA (vascular endothelial growth factor A): ExTRI2; PMID 36124413, 30672184
- PTBP1 (polypyrimidine tract binding protein 1): ExTRI2; PMID 23424201
- PPARGC1A (PPARG coactivator 1 alpha): ExTRI2 (3 up, 3 down); PMID 17620927, 12578979, 19448709, 23668787, 18946175, 22240810, 18434626
- ACTA2 (actin alpha 2, smooth muscle): ExTRI2; PMID 33414476
- MEF2D (myocyte enhancer factor 2D): ExTRI2; PMID 26921792, 16870618
- ITGAL (integrin subunit alpha L): ExTRI2; PMID 26032075
- KLF2 (KLF transcription factor 2): ExTRI2 (8 up, 6 down); PMID 36183679, 25096223, 20042720, 26443543, 34363795, 37705747, 31002870
- FOS (Fos proto-oncogene, AP-1 transcription factor subunit): ExTRI2; PMID 29447134
- TNFSF11 (TNF superfamily member 11): ExTRI2; PMID 27759007
- CXCL10 (C-X-C motif chemokine ligand 10): ExTRI2; PMID 25452308
- CXCL9 (C-X-C motif chemokine ligand 9): ExTRI2; PMID 25452308
- MEF2C (myocyte enhancer factor 2C): ExTRI2 (8 up, 5 down); PMID 32714604, 32485181, 30873562, 29907596, 30511745, 27899448, 26921792, 21954104 and 4 more
- SRF (serum response factor): ExTRI2; PMID 37520700
- MYCN (MYCN proto-oncogene, bHLH transcription factor): ExTRI2; PMID 23812427
- PRKD1 (protein kinase D1): ExTRI2; PMID 15367659
- SOD2 (superoxide dismutase 2): ExTRI2 (3 up, 0 down); PMID 26443543
- CREM (cAMP responsive element modulator): ExTRI2; PMID 27900262
- SLC2A1 (solute carrier family 2 member 1): ExTRI2, TRRUST (2 up, 0 down); PMID 22991226
- ARMC8 (armadillo repeat containing 8): ExTRI2; PMID 35396379
- NLRP3 (NLR family pyrin domain containing 3): ExTRI2; PMID 36183679
- ROCK2 (Rho associated coiled-coil containing protein kinase 2): ExTRI2; PMID 33360932

Repressed targets (75):
- BDNF (brain derived neurotrophic factor): ExTRI2 (3 up, 3 down); PMID 28577999, 23916482, 21198979, 26921875, 29963072, 30483749
- PECAM1 (platelet and endothelial cell adhesion molecule 1): ExTRI2; PMID 36124413, 35900603
- EP300 (EP300 lysine acetyltransferase): ExTRI2; PMID 26634639
- PLA2G5 (phospholipase A2 group V): ExTRI2 (0 up, 3 down); PMID 36102738
- RELA (RELA proto-oncogene, NF-kB subunit): ExTRI2; PMID 35265200
- ABCB1 (ATP binding cassette subfamily B member 1): ExTRI2; PMID 17452336
- CREB1 (cAMP responsive element binding protein 1): ExTRI2; PMID 26634639
- SMAD3 (SMAD family member 3): ExTRI2; PMID 38206179
- SLIT2 (slit guidance ligand 2): ExTRI2, TRRUST (0 up, 4 down); PMID 19351956, 35022732
- CXCL8 (C-X-C motif chemokine ligand 8): ExTRI2; PMID 18606645
- CCL2 (C-C motif chemokine ligand 2): ExTRI2 (1 up, 1 down); PMID 32341020, 26059794
- SMPD3 (sphingomyelin phosphodiesterase 3): ExTRI2; PMID 27013100
- WT1 (WT1 transcription factor): ExTRI2, TRRUST (0 up, 3 down); PMID 18064385
- PDX1 (pancreatic and duodenal homeobox 1): ExTRI2; PMID 26634639
- YY1 (YY1 transcription factor): ExTRI2, TRRUST (1 up, 1 down); PMID 18632988, 25158672
- CTNNB1 (catenin beta 1): ExTRI2 (1 up, 3 down); PMID 21454484, 29765542
- AKT1 (AKT serine/threonine kinase 1): ExTRI2; PMID 32771698
- SMAD7 (SMAD family member 7): ExTRI2 (0 up, 4 down); PMID 36263180, 38206179
- NPAS4 (neuronal PAS domain protein 4): ExTRI2 (0 up, 2 down); PMID 28957664, 34822816, 33772088, 33411316
- CCND3 (cyclin D3): ExTRI2 (0 up, 3 down); PMID 18404677
- MEF2A (myocyte enhancer factor 2A): ExTRI2, TRRUST (4 up, 7 down); PMID 15194749, 10748098, 35569678, 37667300, 15111488, 16620308, 22467310, 12896970 and 5 more
- MYOG (myogenin): ExTRI2 (1 up, 1 down); PMID 23926128, 17940050
- CDKN1B (cyclin dependent kinase inhibitor 1B): ExTRI2; PMID 24346863
- MYOCD (myocardin): ExTRI2; PMID 16556869
- GATA1 (GATA binding protein 1): ExTRI2 (1 up, 1 down); PMID 14668799
- SOCS3 (suppressor of cytokine signaling 3): ExTRI2; PMID 32341020
- NFATC1 (nuclear factor of activated T cells 1): ExTRI2; PMID 21413932
- HDAC4 (histone deacetylase 4): ExTRI2; PMID 33148508
- PTPN13 (protein tyrosine phosphatase non-receptor type 13): ExTRI2 (1 up, 1 down); PMID 24191246
- HIPK2 (homeodomain interacting protein kinase 2): ExTRI2; PMID 28653891
- BMP7 (bone morphogenetic protein 7): ExTRI2 (0 up, 3 down); PMID 18322163
- RYR1 (ryanodine receptor 1): ExTRI2; PMID 26019235
- TRIM63 (tripartite motif containing 63): ExTRI2 (1 up, 1 down); PMID 26137861, 31518555, 33519497
- CYP1A1 (cytochrome P450 family 1 subfamily A member 1): ExTRI2; PMID 17949687
- RUNX2 (RUNX family transcription factor 2): ExTRI2; PMID 21324897
- CDH1 (cadherin 1): ExTRI2 (0 up, 3 down); PMID 30151243, 33414476
- ERVW-1 (endogenous retrovirus group W member 1, envelope): ExTRI2, GOA (0 up, 3 down); PMID 23867755
- GHRL (ghrelin and obestatin prepropeptide): ExTRI2; PMID 26357899, 34125448
- NR1H2 (nuclear receptor subfamily 1 group H member 2): ExTRI2 (0 up, 2 down); PMID 31255170
- FOXC2 (forkhead box C2): ExTRI2; PMID 21143873
- SLC8A3 (solute carrier family 8 member A3): ExTRI2 (0 up, 3 down); PMID 31696766
- TGFB1 (transforming growth factor beta 1): ExTRI2 (1 up, 1 down); PMID 34097993, 33414476, 37268150
- FOXP3 (forkhead box P3): ExTRI2; PMID 29223407
- NR3C1 (nuclear receptor subfamily 3 group C member 1): ExTRI2; PMID 27513844, 32878311
- PRKAA1 (protein kinase AMP-activated catalytic subunit alpha 1): ExTRI2; PMID 23926128
- MIR142 (microRNA 142): ExTRI2; PMID 35396379, 31431691
- NFE2L2 (NFE2 like bZIP transcription factor 2): ExTRI2; PMID 30962285
- CDKN1A (cyclin dependent kinase inhibitor 1A): ExTRI2 (0 up, 2 down); PMID 25129440, 32030426
- NR5A1 (nuclear receptor subfamily 5 group A member 1): ExTRI2; PMID 35246761
- SHMT2 (serine hydroxymethyltransferase 2): ExTRI2 (0 up, 2 down); PMID 37742129
- IFFO1 (intermediate filament family orphan 1): ExTRI2 (0 up, 2 down); PMID 36257380
- NEDD4 (NEDD4 E3 ubiquitin protein ligase): ExTRI2 (0 up, 3 down); PMID 23812427, 37002470
- NR1H3 (nuclear receptor subfamily 1 group H member 3): ExTRI2; PMID 27614433
- SERPINB5 (serpin family B member 5): ExTRI2 (1 up, 2 down); PMID 29637001, 38102691
- CPT1B (carnitine palmitoyltransferase 1B): ExTRI2 (1 up, 2 down); PMID 25213552
- TP63 (tumor protein p63): ExTRI2; PMID 29637001
- CD274 (CD274 molecule): ExTRI2; PMID 35265200
- SOST (sclerostin): ExTRI2 (0 up, 12 down); PMID 25271055, 31068415, 35123265, 32612176, 27759007, 25012661
- IL6 (interleukin 6): ExTRI2 (1 up, 3 down); PMID 32771698
- HMGB1 (high mobility group box 1): ExTRI2; PMID 23480850
- FGF2 (fibroblast growth factor 2): ExTRI2, TRRUST (1 up, 5 down); PMID 19351956, 24532656, 35316648
- AGTRAP (angiotensin II receptor associated protein): ExTRI2; PMID 25716648
- STAR (steroidogenic acute regulatory protein): ExTRI2; PMID 35246761
- E2F1 (E2F transcription factor 1): ExTRI2 (0 up, 2 down); PMID 34125448
- GLI2 (GLI family zinc finger 2): ExTRI2; PMID 22549777
- CD9 (CD9 molecule): ExTRI2 (0 up, 2 down); PMID 27572323
- GCM1 (GCM transcription factor 1): ExTRI2, GOA (0 up, 3 down); PMID 23867755
- CXCR4 (C-X-C motif chemokine receptor 4): ExTRI2 (1 up, 3 down); PMID 31045644, 30013077
- MIR99A (microRNA 99a): ExTRI2; PMID 32199224
- SLC2A4 (solute carrier family 2 member 4): ExTRI2, TRRUST (7 up, 10 down); PMID 22991226, 23899560, 32771698, 18184930, 18435282, 25549240, 18216015, 32196931 and 6 more
- CXCR2 (C-X-C motif chemokine receptor 2): ExTRI2; PMID 31080358
- AHR (aryl hydrocarbon receptor): ExTRI2; PMID 17949687
- PPP3CA (protein phosphatase 3 catalytic subunit alpha): ExTRI2 (0 up, 3 down); PMID 35900603, 27482699, 30884213
- TP53 (tumor protein p53): ExTRI2 (0 up, 2 down); PMID 27436825, 25129440, 34036344
- IL24 (interleukin 24): ExTRI2; PMID 30190424

Targets with no sign in the literature, given a positive sign by the database's default rules (20):
- FUT7 (fucosyltransferase 7): ExTRI2; PMID 17075044
- TH (tyrosine hydroxylase): ExTRI2; PMID 34812056
- PTEN (phosphatase and tensin homolog): ExTRI2; PMID 20128820
- NECTIN2 (nectin cell adhesion molecule 2): ExTRI2; PMID 27482699
- IGF2 (insulin like growth factor 2): ExTRI2, TRRUST; PMID 19666599
- BCL2 (BCL2 apoptosis regulator): ExTRI2; PMID 25129440
- TNNI3 (troponin I3, cardiac type): ExTRI2; PMID 27379430
- FSTL1 (follistatin like 1): ExTRI2; PMID 27482699
- NUCB2 (nucleobindin 2): ExTRI2; PMID 26357899
- PDGFD (platelet derived growth factor D): ExTRI2; PMID 36124413
- SUV39H1 (SUV39H1 histone lysine methyltransferase): ExTRI2; PMID 29397902
- PRAME (PRAME nuclear receptor transcriptional regulator): ExTRI2; PMID 36910848
- CDKN2A (cyclin dependent kinase inhibitor 2A): ExTRI2; PMID 37415735
- HSPA4 (heat shock protein family A (Hsp70) member 4): ExTRI2; PMID 26061431
- ROCK1 (Rho associated coiled-coil containing protein kinase 1): ExTRI2; PMID 33360932
- GPM6A (glycoprotein M6A): ExTRI2; PMID 28332716, 36943192
- CDX2 (caudal type homeobox 2): ExTRI2; PMID 30257705
- GNB4 (G protein subunit beta 4): ExTRI2; PMID 29397902
- BAX (BCL2 associated X, apoptosis regulator): ExTRI2; PMID 25129440
- SATB1 (SATB homeobox 1): ExTRI2; PMID 37400677

Regulator: HDAC5 (histone deacetylase 5)
